L-isoleucine biosynthesis in Dinoroseobacter shibae (strain DSM 16493 / NCIMB 14021 / DFL 12)

Class: Amino-acid biosynthesis

Sub-pathway: L-isoleucine from 2-oxobutanoate
Step 2 of 4: Ketol-acid reductoisomerase (NADP(+)), gene ilvC (Dshi_2396), UniProt A8LS39, EC 1.1.1.86
  (2R)-2,3-dihydroxy-3-methylbutanoate + NADP(+) = (2S)-2-acetolactate + NADPH + H(+) [RHEA:22068]
  (2R,3R)-2,3-dihydroxy-3-methylpentanoate + NADP(+) = (S)-2-ethyl-2-hydroxy-3-oxobutanoate + NADPH + H(+) [RHEA:13493]
  Cofactors: Mg(2+)
  Function: Involved in the biosynthesis of branched-chain amino acids (BCAA). Catalyzes an alkyl-migration followed by a ketol-acid reduction of (S)-2-acetolactate (S2AL) to yield (R)-2,3-dihydroxy-isovalerate. In the isomerase reaction, S2AL is rearranged via a Mg-dependent methyl migration to produce 3-hydroxy-3-methyl-2-ketobutyrate (HMKB). In the reductase reaction, this 2-ketoacid undergoes a metal-dependent reduction by NADPH to yield (R)-2,3-dihydroxy-isovalerate.
  Evidence for the pathway: by sequence model
Step 3 of 4: Dihydroxy-acid dehydratase, gene ilvD (Dshi_0129), UniProt A8LKN5, EC 4.2.1.9
  (2R)-2,3-dihydroxy-3-methylbutanoate => 3-methyl-2-oxobutanoate + H2O [RHEA:24809]
  (2R,3R)-2,3-dihydroxy-3-methylpentanoate => (S)-3-methyl-2-oxopentanoate + H2O [RHEA:27694]
  Cofactors: [2Fe-2S] cluster, Mg(2+)
  Function: Functions in the biosynthesis of branched-chain amino acids. Catalyzes the dehydration of (2R,3R)-2,3-dihydroxy-3-methylpentanoate (2,3-dihydroxy-3-methylvalerate) into 2-oxo-3-methylpentanoate (2-oxo-3-methylvalerate) and of (2R)-2,3-dihydroxy-3-methylbutanoate (2,3-dihydroxyisovalerate) into 2-oxo-3-methylbutanoate (2-oxoisovalerate), the penultimate precursor to L-isoleucine and L-valine, respectively.
  Evidence for the pathway: by sequence model
